A biochemical reaction

[Equation]
Palmitoylphosphatidylcholine + Deacyl-lipid IVA <=> 2-Acyl-sn-glycero-3-phosphocholine + Deacyl-lipid IVB

[Compounds]
Palmitoylphosphatidylcholine (C03889, C25H49NO8PR)
2-Acyl-sn-glycero-3-phosphocholine (C04233, C9H20NO7PR)
Deacyl-lipid IVB (C21983, C70H134N2O22P2)
Deacyl-lipid IVA (C21984, C54H104N2O21P2)

[Substrate-product pairs]
Deacyl-lipid IVB / Deacyl-lipid IVA (RC00037)
Palmitoylphosphatidylcholine / 2-Acyl-sn-glycero-3-phosphocholine (RC00041)

[Pathways]
Lipopolysaccharide biosynthesis (map00540)

This reaction is 1-palmitoyl-2-acyl-sn-glycero-3-phosphocholine:deacyl-lipid-IVA palmitoyltransferase.
KEGG reaction R12200

[Enzymes]
lipid IVA palmitoyltransferase (EC 2.3.1.251)

[Orthologs]
lipid IVA palmitoyltransferase (pagP, crcA, K12973): E. coli pagP
